# Saxagliptin
KEGG drug group DG00119

Class
* Antidiabetic agent
* DG02044  Hypoglycemic agent
* DG01601  DPP-4 inhibitor
* Metabolizing enzyme substrate
* DG01633  CYP3A/CYP3A4 substrate
* DG02913  CYP3A4 substrate
* DG02925  CYP3A5 substrate

Members
* D08996  Saxagliptin (USAN/INN)
* D09753  Saxagliptin hydrate (JAN)  <JP/US>
* D10262  Saxagliptin hydrochloride  <US>

Comment
* ATC code: A10BH03
